Pathway: L-arabinose degradation via L-ribulose
Organism: Staphylococcus aureus (strain MRSA252)

Class: Carbohydrate degradation

Sub-pathway: D-xylulose 5-phosphate from L-arabinose (bacterial route)
Step 2 of 3: Ribulokinase, gene araB (SAR0557), UniProt Q6GJB6, EC 2.7.1.16
  D-ribulose + ATP = D-ribulose 5-phosphate + ADP + H(+) [RHEA:17601]
  L-ribulose + ATP = L-ribulose 5-phosphate + ADP + H(+) [RHEA:22072]
  Evidence for the pathway: by sequence model
